Complex: TRPC3-TRPC6-Ca2+-signaling complex
Species: Canis lupus familiaris
Database: CORUM
Description: The results demonstrate that most of the same Ca2+-signaling proteins display polarized apical localization in MDCK cells. The data suggest that apically localized TRPC channels can be regulated by Ca2+-signaling mechanisms.
Functions: cation transmembrane transporter activity; cation transport; channel activity; plasma membrane
Cell line: MDCK cells; SMIE cells
Purification: coimmunoprecipitation
Reference: PMID 15623527

Subunits (9):
- GNA11 (G protein subunit alpha 11): Guanine nucleotide-binding protein subunit alpha-11
- ITPR1 (inositol 1,4,5-trisphosphate receptor type 1): Inositol 1,4,5-trisphosphate receptor type 1
- ITPR3 (inositol 1,4,5-trisphosphate receptor type 3): Inositol 1,4,5-trisphosphate receptor type 3
- PLCB1 (phospholipase C beta 1): Phosphoinositide phospholipase C
- PLCB2 (phospholipase C beta 2): Phosphoinositide phospholipase C
- PLCB3 (phospholipase C beta 3): Phosphoinositide phospholipase C
- STX3 (syntaxin 3): Syntaxin 3
- TRPC3 (transient receptor potential cation channel subfamily C member 3): Transient receptor potential cation channel subfamily C member 3
- TRPC6 (transient receptor potential cation channel subfamily C member 6): Transient receptor potential cation channel subfamily C member 6
